L-alanine degradation II (to D-lactate)

3 reactions in ModelSEED biochemistry, ordered through shared intermediates.

1. (R)-Lactate:NAD+ oxidoreductase (rxn00500): NAD + D-Lactate <=> NADH + Pyruvate + H+. EC 1.1.1.28; dG'0 5.0 +/- 2.3 kcal/mol (openTECR)
2. L-Alanine:2-oxoglutarate aminotransferase (rxn00191): 2-Oxoglutarate + L-Alanine <=> Pyruvate + L-Glutamate. EC 2.6.1.2; dG'0 0.2 +/- 0.2 kcal/mol (openTECR)
3. L-glutamate:NAD+ oxidoreductase (deaminating) (rxn00182): H2O + NAD + L-Glutamate <=> NADH + NH3 + 2-Oxoglutarate + H+. EC 1.4.1.2, 1.4.1.3, 1.4.1.4; dG'0 8.2 +/- 1.5 kcal/mol (openTECR)

Classes: L-alanine Degradation; Fermentation to Propanoate; Fermentation to Acetate; Fermentation to Short-Chain Fatty Acids; ; Carboxylate Degradation; Proteinogenic Amino Acid Degradation; Amino Acid Degradation; Generation of Precursor Metabolite and Energy; Degradation/Utilization/Assimilation

Contained in: L-alanine fermentation to propanoate and acetate

Contains: L-alanine biosynthesis II; L-alanine degradation III; L-glutamate degradation I